# positive control factor
KEGG ortholog K24072
Symbol: xpf

[Functional classification]
- KEGG Orthology (KO) > Brite Hierarchies > Protein families: genetic information processing > Transcription machinery
- Transcription machinery > Prokaryotic type > Bacterial type > RNA polymerase > Sigma factors

[Genes in model organisms]
- Bacillus subtilis subsp. subtilis 168: xpf

[Cross-references]
- COG: COG1595

[References]
- McDonnell GE et al. Genetic control of bacterial suicide: regulation of the induction of PBSX in Bacillus subtilis. J Bacteriol 176:5820-30 (1994) PMID:8083174
